His_leader regulon
Vibrio shilonii AK1, RegPrecise 3

Biological process: Histidine biosynthesis
Regulator family: RF00514
Regulog: His_leader - Vibrionales
Regulator type: RNA regulatory element
Size: 8 genes in 1 operons
Method: comparative genomics reconstruction; positions are relative to the first gene's start codon

Regulated operons:
- hisG-hisD-hisC-hisB-hisH-hisA-hisF-hisI. Element: CATCACCATCATCAC... at -176 (score 85.9). Genes: hisG (VSAK1_00185): ATP phosphoribosyltransferase (EC 2.4.2.17); hisD (VSAK1_00190): Histidinol dehydrogenase (EC 1.1.1.23); hisC (VSAK1_00195): Histidinol-phosphate aminotransferase (EC 2.6.1.9); hisB (VSAK1_00200): Histidinol-phosphatase (EC 3.1.3.15) / Imidazoleglycerol-phosphate dehydratase (EC 4.2.1.19); hisH (VSAK1_00205): Imidazole glycerol phosphate synthase amidotransferase subunit (EC 2.4.2.-); hisA (VSAK1_00210): Phosphoribosylformimino-5-aminoimidazole carboxamide ribotide isomerase (EC 5.3.1.16); hisF (VSAK1_00215): Imidazole glycerol phosphate synthase cyclase subunit (EC 4.1.3.-); hisI (VSAK1_00220): Phosphoribosyl-AMP cyclohydrolase (EC 3.5.4.19) / Phosphoribosyl-ATP pyrophosphatase (EC 3.6.1.31).
